Thiosulfate Disproportionation III (PW002060)

Organism: Escherichia coli K-12 MG1655
Source: ECMDB

Proteins
3-mercaptopyruvate sulfurtransferase (sseA, b2521, P31142); Inner membrane protein YgaP (ygaP, b2668, P55734); Sulfate transport system permease protein cysT (cysU, b2424, P16701); Sulfate transport system permease protein cysW (cysW, b2423, P0AEB0); Sulfate-binding protein (sbp, b3917, P0AG78); Sulfate/thiosulfate import ATP-binding protein cysA (cysA, b2422, P16676); Thiosulfate sulfurtransferase PspE (pspE, b1308, P23857); Thiosulfate sulfurtransferase glpE (glpE, b3425, P0A6V5)

Metabolites
ADP; Adenosine triphosphate; Hydrogen cyanide; Hydrogen ion; Phosphate; Sulfite; Thiocyanate; Thiosulfate; Water

Reactions of these enzymes among the pathway's metabolites
1. Hydrogen cyanide + Thiosulfate => Thiocyanate + Sulfite + 2 Hydrogen Ion; enzyme: 3-mercaptopyruvate sulfurtransferase (sseA), Inner membrane protein YgaP (ygaP), Thiosulfate sulfurtransferase PspE (pspE), Thiosulfate sulfurtransferase glpE (glpE)